hydrogen sulfide biosynthesis II (mammalian)
Source: HumanCyc, through Pathway Commons. Organism: Homo sapiens.
These relations were computed from reaction records, so a cited paper may support only one of the underlying steps.

Network:
S-adenosyl-L-methionine zwitterion affects CBS [PMID 681363, 1164439, 19531479].
CBS catalyses a step that precedes the step catalysed by CTH [PMID 681363, 6456763, 10052942, 10212249, 11524006, 19261609 and 1 more].
CTH catalyses a step that precedes the step catalysed by CBS [PMID 6456763, 10052942, 10212249, 11524006, 18029544, 19261609 and 2 more].
L-cysteine zwitterion is consumed under control of CBS [PMID 19531479]; CTH [PMID 10212249, 19261609, 23600844].
L-homocysteine zwitterion is consumed under control of CBS [PMID 681363, 19531479]; CTH [PMID 19261609, 23600844].
L-cysteine zwitterion is used to produce L-cystathionine dizwitterion, L-lanthionine dizwitterion, ammonium, hydrogen sulfide, pyruvate; L-serine zwitterion [PMID 10212249, 19261609].
L-homocysteine zwitterion is used to produce 2-oxobutanoate, L-cystathionine dizwitterion, L-homolanthionine dizwitterion, ammonium, hydrogen sulfide.
CBS controls production of hydrogen sulfide [PMID 19531479, 21951228]; L-lanthionine dizwitterion, L-serine zwitterion [PMID 19531479]; L-cystathionine dizwitterion [PMID 681363, 19531479].
CTH controls production of pyruvate [PMID 17451884, 19261609, 20383543, 23600844]; hydrogen sulfide [PMID 18029544, 19261609, 23600844]; 2-oxobutanoate, ammonium [PMID 6461656, 10212249, 10727430, 15189131, 19261609, 23600844]; L-cystathionine dizwitterion, L-homolanthionine dizwitterion, L-lanthionine dizwitterion [PMID 19261609].
L-cysteine zwitterion reacts with L-homocysteine zwitterion.

Genes (2): CBS, CTH
Small molecules (11): 2-oxobutanoate; L-cystathionine dizwitterion; L-cysteine zwitterion; L-homocysteine zwitterion; L-homolanthionine dizwitterion; L-lanthionine dizwitterion; L-serine zwitterion; S-adenosyl-L-methionine zwitterion; ammonium; hydrogen sulfide; pyruvate